CLEC2L
Organism: Homo sapiens
Protein name: C-type lectin domain family 2 member L

Ligands in cell-cell communication lists:
- IGSF11 (Immunoglobulin superfamily member 11): listed by Cellinker (via LIANA), NicheNet v2
- NCAM1 (Neural cell adhesion molecule 1): listed by Cellinker (via LIANA), NicheNet v2